A compound

Properties
  Formula: C22H32N4O19P2
  Exact mass: 718.1136
  Mol weight: 718.45

Reactions
  ATP + UDP-2-acetamido-4-amino-2,4,6-trideoxy-D-galactose + 2-Oxoglutarate <=> ADP + Orthophosphate + this compound (R13401, EC 6.3.2.65)

Pathways
  O-Antigen nucleotide sugar biosynthesis (map00541)
  Metabolic pathways (map01100)
  Biosynthesis of nucleotide sugars (map01250)

Modules
  UDP-yelosamine biosynthesis, UDP-GlcNAc => this compound (M01033)

Classification
  Nucleotide sugars [br08020.html] > Monosaccharides vs nucleotides

The compound described above: UDP-yelosamine
KEGG compound C22973
Also called: UDP-N-acetyl-D-fucosamine-4N-(2)-oxoglutarate; UDP-D-FucNAc-4N-(2)-oxoglutarate

Cross-references
  PubChem: 505028081
